Photoreceptor cell maintenance enabled by ush2a Drer
GO-CAM causal activity model. Organism: Danio rerio.
Gene products: ush2a

Activities:
1. activity of ush2a [PMID 37813209]
   is causally upstream of or within photoreceptor cell maintenance [PMID 37813209]

2. activity of ush2a [PMID 37813209]
   is causally upstream of or within vesicle localization [PMID 37813209]